MNXR169373: reaction in the MetaNetX namespace

Reaction: UDP + H(+) + a 6-sulfo-alpha-D-quinovosyldiacylglycerol = a 1,2-diacyl-sn-glycerol + UDP-alpha-D-6-sulfoquinovose
Mass and charge balanced.

The same reaction in each source database:
- Rhea 49468: UDP-alpha-D-6-sulfoquinovose + a 1,2-diacyl-sn-glycerol = a 6-sulfo-alpha-D-quinovosyldiacylglycerol + UDP + H(+)
